Prss36 (MGI:MGI:1924863)
Organism: Mus musculus
Type: Gene Ontology causal activity model

Annotated activities:
- Prss36 acts causally upstream of or within proteolysis [curator inference: PMID 15536082]
- Prss36 has serine-type endopeptidase activity [sequence orthology: PMID 15536082]
Other statements:
- Prss36 (located in cytoplasm) [sequence orthology: PMID 15536082]